3-O-aceylpapaveroxine (cpd34176) in ModelSEED biochemistry

formula C24H28NO8, charge 1, mass 457.479; SMILES COc1ccc([C@H](OC(C)=O)[C@H]2c3c(cc4c(c3OC)OCO4)CC[NH+]2C)c(C=O)c1OC; InChIKey JUUOWVIBIPDOSQ-IRLDBZIGSA-O

Synonyms: (S)-(2-formyl-3,4-dimethoxyphenyl)[(5R)-4-methoxy-6-methyl-5,6,7,8-tetrahydro[1,3]dioxolo[4,5-g]isoquinolin-5-yl]methyl acetate; 3-O-acetylpapaveroxine

MetaCyc CPD-14832; ChEBI 141645

Formed in:
- S-Adenosyl-L-methionine + 3-O-acetyl-4'-O-demethylpapaveroxine <=> S-Adenosyl-homocysteine + H+ + 3-O-aceylpapaveroxine (rxn44181, EC 2.1.1.gs)
Consumed in:
- H2O + 3-O-aceylpapaveroxine => Acetate + H+ + narcotine hemiacetal (rxn46455, EC 3.1.1.x)